Compound: (-)-Salsolinol
KEGG compound C09642
Also called: 6,7-Isoquinolinediol, 1,2,3,4-tetrahydro-1-methyl-, (S)-; Salsolinol

Properties:
  Formula: C10H13NO2
  Exact mass: 179.0946
  Mol weight: 179.22

Reactions:
  3,4-Dihydroxy-L-phenylalanine <=> (-)-Salsolinol (R08443)

Pathways:
  Biosynthesis of alkaloids derived from shikimate pathway (map01063)

Classification:
  Phytochemical compounds > Alkaloids > Alkaloids derived from tyrosine > Isoquinoline alkaloids

Cross-references:
  CAS: 27740-96-1
  PubChem: 11832
  ChEBI: 113
  KNApSAcK: C00001915
  NIKKAJI: J21.391H
